Organism: Homo sapiens

Steps in order:

1. p-T287-CAMK2G:CALM1:4xCa2+ enters nucleus
Autophosphorylated, calmodulin-bound CaMKII-gamma (CAMK2G) translocates to the nucleus (Ma et al. 2014, Cohen et al. 2018). Translocation of CaMKII-gamma to the nucleus is positively regulated by activated CaMKII-beta through an unknown mechanism (Ma et al. 2014).
Inputs: p-T287-CAMK2G dodecamer:CALM1:4xCa2+ [cytosol]
Outputs: p-T287-CAMK2G dodecamer:CALM1:4xCa2+ [nucleoplasm]
Activated by: p-T287-CAMK2B dodecamer:CALM1:4xCa2+ [cytosol]
Where:
  p-T287-CAMK2G dodecamer:CALM1:4xCa2+ = complex of p-T287-CAMK2G dodecamer, 12 CALM1:4xCa2+
  p-T287-CAMK2G dodecamer = complex of 12 p-T287-CAMK2G
  p-T287-CAMK2G: with O-phospho-L-threonine at 287
  CALM1:4xCa2+ = complex of 4 Ca2+, CALM1
  p-T287-CAMK2B dodecamer:CALM1:4xCa2+ = complex of p-T287-CAMK2B dodecamer, CALM1:4xCa2+
  p-T287-CAMK2B dodecamer = complex of 12 p-T287-CAMK2B
  p-T287-CAMK2B: with O-phospho-L-threonine at 287
References, PMID: 25303525, 29934532
Follows, from another pathway: CaMKII autophosphorylates
Followed by: step 2

2. Activated calmodulin dissociates from CaMKII-gamma
In the nucleus, activated calmodulin (CALM1:4xCa2+) dissociates from CaMKII-gamma (p-T287-CAMK2G dodecamer) (Ma et al. 2014, Cohen et al. 2018).
Inputs: p-T287-CAMK2G dodecamer:CALM1:4xCa2+
Outputs: 12 CALM1:4xCa2+ + p-T287-CAMK2G dodecamer
Compartment: nucleoplasm
References, PMID: 25303525, 29934532
Followed by: step 7

3. CaMKK binds activated calmodulin in the nucleus
Two isoforms of CaMKK, CAMKK1 (CaMKK alpha) and CAMKK2 (CaMKK beta) are expressed in the brain and involved in signaling downstream of the NMDA receptor (Schmitt et al. 2005, Mairet-Coello et al. 2013). CAMKK1 (Lee et al. 2010) and CAMKK2 (Kylarova et al. 2018) become catalytically active upon binding to the calcium-bound calmodulin (CALM1:4xCa2+). Calcium-bound calmodulin needs to translocate to the nucleus for CaMKK activation that precedes CAMK4 phosphorylation in glutamatergic neurons (Ma et al. 2014).
Inputs: CaMKK + CALM1:4xCa2+
Outputs: CaMKK:CALM1:4xCa2+
Compartment: nucleoplasm
Where:
  CaMKK = any of CAMKK1, CAMKK2
  CaMKK:CALM1:4xCa2+ = complex of CaMKK, CALM1:4xCa2+
References, PMID: 30053538, 25303525, 20133723, 23583109, 15689566
Followed by: step 4

4. CaMKK autophosphorylates in the nucleus
Both isoforms of CaMKK, CAMKK1 (CaMKK-alpha) and CAMKK2 (CaMKK-beta) are fully activated upon autophosphorylation, which, under physiological conditions, takes places after binding to the Ca2+/calmodulin complex (CALM1:4xCa2+) (Okuno et al. 1997, Yamamori et al. 2004). While several autophosphorylation sites in both CAMKK1 and CAMKK2 have been reported, it is not clear whether these sites are calmodulin-dependent and physiologically relevant (Tokumitsu et al. 2011, Scott et al. 2015). CAMKK1 is negatively regulated by phosphorylation of S74 and T108 by PKA. Constitutive phosphorylation of CAMKK2 by GSK3B and CDK5 may be required to prevent calmodulin-independent phosphorylation (Green et al. 2011). Once activated, CaMKK phosphorylates CaMKIV in a Ca2+/Calmodulin dependent manner (Yamamori et al. 2004). Because of uncertain localization of CaMKKs (Nakamura et al. 1996, Sakagami et al. 2000, Nakamura et al. 2001, Kitani et al. 2003), CaMKK autophosphorylation may occur in the nucleus, or in the cytosol, or in both cellular compartments.
Inputs: CaMKK:CALM1:4xCa2+ + ATP
Outputs: ADP + p-CaMKK:CALM1:4xCa2+
Compartment: nucleoplasm
Catalysed by: CaMKK:CALM1:4xCa2+, calcium/calmodulin-dependent protein kinase activity (EC 2.7.11.17)
Where:
  p-CaMKK:CALM1:4xCa2+ = complex of p-CaMKK, CALM1:4xCa2+
  p-CaMKK = any of p-CAMKK1, p-CAMKK2
  p-CAMKK1: with phosphorylated residue
  p-CAMKK2: with phosphorylated residue
References, PMID: 8929978, 11223463, 21669867, 15591024, 21859090, 10651863, 12807427, 26395653, 9058207
Followed by: step 8

5. CAMK4 binds KPNA2
CAMK4 (CaMKIV) forms a complex with KPNA2 (Importin alpha-1). Importin beta is not required for the formation of this complex, but interferes with CAMK4 binding to KPNA2 (Kotera et al. 2005).
Inputs: CAMK4 + KPNA2
Outputs: CAMK4:KPNA2
Compartment: cytosol
Where:
  CAMK4:KPNA2 = complex of CAMK4, KPNA2
References, PMID: 15719015
Followed by: step 6

6. CAMK4 enters the nucleus
CAMK4 (CaMKIV) entry into the nucleus is facilitated by importin alpha (KPNA2). Importin beta and RAN GTPase are not needed for CAMK4 nuclear import (Kotera et al. 2004). CAMK4 nuclear import requires functional kinase domain of CAMK4 (Lemrow et al. 2004) and ATP, but ATP hydrolysis is not needed (Kotera et al. 2005).
Inputs: CAMK4:KPNA2 [cytosol]
Outputs: KPNA2 [nucleoplasm] + CAMK4 [nucleoplasm]
Activated by: ATP [cytosol]
References, PMID: 14701808, 15719015
Followed by: step 7

7. Calmodulin binds CAMK4
CaMKIV (CAMK4) becomes fully activated after a three-step mechanism. In the first step, upon a transient increase in intracellular calcium, calcium-bound calmodulin (Ca2+/CaM) binds to its autoregulatory domain, which relieves intersteric inhibition (Chatila et al. 1996, Tokumitsu et al. 2004). In the second step, an activating protein kinase, calcium/calmodulin-dependent protein kinase kinase (CaMKK), binds to the Ca2+/CaM:CaMKIV complex and phosphorylates CaMKIV on a threonine residue in the activation loop (Chatila et al. 1996, Anderson et al. 1998, Tokumitsu et al. 2004). In the third step, CaMKK-phosphorylated CAMK4 autophosphorylates on two serine residues at the N-terminus (Chatila et al. 1996). After full activation by the three-step mechanism mentioned above, the activity of CaMKIV becomes autonomous and no longer requires bound Ca2+/CaM. This activity is required for CaMKIV-mediated transcriptional regulation. The CaMKIV-associated PP2A then dephosphorylates CaMKIV, thereby terminating autonomous activity and CaMKIV-mediated gene transcription.
Inputs: CAMK4 + CALM1:4xCa2+
Outputs: CAMK4:CALM1:4xCa2+
Compartment: nucleoplasm
Where:
  CAMK4:CALM1:4xCa2+ = complex of CAMK4, CALM1:4xCa2+
References, PMID: 9822657, 8702940, 15262966
Follows, from another pathway: Calcium binds calmodulin
Followed by: step 8

8. CaMKK phosphorylates CAMK4
Activated CaMKKs, CAMKK1 (CaMKK-alpha) and CAMKK2 (CaMKK-beta), phosphorylate calmodulin-bound CAMK4 (CaMKIV) on evolutionarily conserved threonine residue T200 (Chatila et al. 1996, Anderson et al. 1998, Tokumitsu et al. 2004).
Inputs: CAMK4:CALM1:4xCa2+ + ATP
Outputs: ADP + p-T200-CAMK4:CALM1:4xCa2+
Compartment: nucleoplasm
Catalysed by: p-CaMKK:CALM1:4xCa2+, calcium/calmodulin-dependent protein kinase activity (EC 2.7.11.17)
Where:
  p-T200-CAMK4:CALM1:4xCa2+ = complex of p-T200-CAMK4, CALM1:4xCa2+
  p-T200-CAMK4: with O-phospho-L-threonine at 200
References, PMID: 9822657, 8702940, 15262966
Followed by: step 9

9. CAMK4 autophosphorylates
Autophosphorylation of the N-terminal serine residues, S12 and S13, of CAMK4 is required for full activation after Ca2+/calmodulin binding and phosphorylation of the Ca2+/calmodulin-bound enzyme on threonine residue T200 by a Ca2+/calmodulin-dependent protein kinase kinase (CAMKK1 or CAMKK2) (Chatila et al. 1996).
Inputs: p-T200-CAMK4:CALM1:4xCa2+ + ATP
Outputs: ADP + p-S12.S13,T200-CAMK4:CALM1:4xCa2+
Compartment: nucleoplasm
Catalysed by: p-T200-CAMK4:CALM1:4xCa2+, calcium/calmodulin-dependent protein kinase activity (EC 2.7.11.17)
Where:
  p-S12.S13,T200-CAMK4:CALM1:4xCa2+ = complex of CALM1:4xCa2+, p-S12,S13,T200-CAMK4
  p-S12,S13,T200-CAMK4: with O-phospho-L-serine at 12, O-phospho-L-serine at 13, O-phospho-L-threonine at 200
References, PMID: 8702940
Followed by: step 10

10. CaMK4 phosphorylates CREB1
The cAMP-responsive element binding protein (CREB), a key regulator of gene expression, is activated by phosphorylation on Ser-133. Several different protein kinases possess the capability of driving this phosphorylation, making it a point of convergence for multiple intracellular signaling cascades. Work in neurons has indicated that physiologic synaptic stimulation recruits a fast calmodulin kinase IV (CaMKIV)-dependent pathway that dominates early signaling to CREB. Activated CaMKIV (CAMK4) phosphorylates CREB1 at S133, thereby initiating the transcription of CREB1-regulated set of genes, leading to protein synthesis and long lasting changes that underlie synaptic plasticity.
Inputs: ATP + CREB1
Outputs: ADP + p-S133-CREB1
Compartment: nucleoplasm
Catalysed by: p-S12.S13,T200-CAMK4:CALM1:4xCa2+, calcium/calmodulin-dependent protein kinase activity (EC 2.7.11.17)
Where:
  p-S133-CREB1: with O-phospho-L-serine at 133
References, PMID: 19001277
Leads on, in another pathway, to: Dimerization of p-S133-CREB1; PPARGC1A gene produces PPARGC1A

Participating genes (8): CALM1, CAMK2B, CAMK2G, CAMK4, CAMKK1, CAMKK2, CREB1, KPNA2

These steps make up the pathway: CREB1 phosphorylation through the activation of CaMKII/CaMKK/CaMKIV cascasde
Reactome R-HSA-442729; GO: chemical synaptic transmission (GO:0007268)

Part of: Post NMDA receptor activation events

In addition to inducing long-term potentiation (LTP), NMDA receptor-mediated activation of CaMKII leads to transcriptional changes that are implicated in LTP maintenance (reviewed by Miyamoto 2006). CaMKII-gamma (CAMK2G) isoform is involved in nuclear shuttling of the calcium/calmodulin complex (CALM1:4xCa2+), which enables CaMKK-mediated activation of the nuclear calcium/calmodulin dependent kinase CaMKIV (CAMK4). Activated CaMKIV phosphorylates the transcription factor CREB1 and activates CREB1-mediated transcription (Ma et al. 2014, Cohen et al. 2018).
References, PMID: 25303525, 16799259, 29934532